Candidate Homo sapiens genes, from OCR of the figure and alias matching: SLC2A4, SLC2A1, IRS1, PIK3R1, PIK3R2, ARHGEF7, CBFA2T2, PPP1R13B, PPP1R12C, CUX1, SART3, AKT1, AKT2, AKT3, SHC1, SHC2, SHC3, SHC4, SGSM3

Caption: Pioglitazone positively affects the insulin signaling system resulting in improved glycemic control, generation of nitric oxide and decreased MAP kinase pathway activation.
Paper: Pioglitazone and alogliptin combination therapy in type 2 diabetes: a pathophysiologically sound treatment. Curtis Triplitt, et al. Vasc Health Risk Manag. 2010;6:671-690. PMC2941781, F4
Pathway figure: Pioglitazone positively affects the insulin signaling system resulting in improved glycemic control, generation of nitric oxide and decreased MAP kinase pathway activation
